L-histidine biosynthesis in Mycobacterium leprae (strain Br4923)

Class: Amino-acid biosynthesis

Sub-pathway: L-histidine from 5-phospho-alpha-D-ribose 1-diphosphate
Step 2 of 9: Phosphoribosyl-ATP pyrophosphatase, gene hisE (MLBr01309), UniProt B8ZRE4, EC 3.6.1.31
  1-(5-phospho-beta-D-ribosyl)-ATP + H2O = 1-(5-phospho-beta-D-ribosyl)-5'-AMP + diphosphate + H(+) [RHEA:22828]
  Location: Cytoplasm
  Evidence for the pathway: by sequence model
Step 3 of 9: Phosphoribosyl-AMP cyclohydrolase, gene hisI (MLBr01264), UniProt B8ZRB5, EC 3.5.4.19
  1-(5-phospho-beta-D-ribosyl)-5'-AMP + H2O = 1-(5-phospho-beta-D-ribosyl)-5-[(5-phospho-beta-D-ribosylamino)methylideneamino]imidazole-4-carboxamide [RHEA:20049]
  Cofactors: Mg(2+), Zn(2+)
  Location: Cytoplasm
  Evidence for the pathway: by sequence model
Step 5 of 9: Imidazole glycerol phosphate synthase subunit HisF, gene hisF (MLBr01263), UniProt B8ZRB4, EC 4.3.2.10
  5-[(5-phospho-1-deoxy-D-ribulos-1-ylimino)methylamino]-1-(5-phospho-beta-D-ribosyl)imidazole-4-carboxamide + L-glutamine = D-erythro-1-(imidazol-4-yl)glycerol 3-phosphate + 5-amino-1-(5-phospho-beta-D-ribosyl)imidazole-4-carboxamide + L-glutamate + H(+) [RHEA:24793]
  Location: Cytoplasm
  Evidence for the pathway: by sequence model
Step 6 of 9: Imidazoleglycerol-phosphate dehydratase, gene hisB (MLBr01259), UniProt B8ZRB1, EC 4.2.1.19
  D-erythro-1-(imidazol-4-yl)glycerol 3-phosphate = 3-(imidazol-4-yl)-2-oxopropyl phosphate + H2O [RHEA:11040]
  Location: Cytoplasm
  Evidence for the pathway: by sequence model
Step 7 of 9: Histidinol-phosphate aminotransferase, gene hisC (MLBr01258), UniProt B8ZRB0, EC 2.6.1.9
  L-histidinol phosphate + 2-oxoglutarate = 3-(imidazol-4-yl)-2-oxopropyl phosphate + L-glutamate [RHEA:23744]
  Cofactors: pyridoxal 5'-phosphate
  Evidence for the pathway: by sequence model
